Complex: Interleukin-10 complex
Organism: Homo sapiens
Complex Portal accession: CPX-735
Also called: IL-10 complex; Cytokine synthesis inhibitory factor (CSIF) complex
Assembly: Homodimer

The founding member of a family of nine cytokines that also includes IL-20 and its subfamily members IL-19, IL-22, IL-24, IL-26, and the distantly related IL-28A, IL-28B, and IL-29. Discovered as a secreted cytokine synthesis inhibitory factor, produced by T helper (Th) 2 cell clones shown to inhibit cytokine production by Th1 cells. Produced by both innate and adaptive immune cells including activated Th cells, B cells, keratinocytes, macrophages and monocytes to function as effector and regulatory molecules of the immune system. A pleiotropic cytokine that inhibits cell-mediated immune responses while enhancing humoral immunity. Its primary role is to suppress immune function by blocking the synthesis of proinflammatory cytokines, including IFN-gamma, IL-1, IL-2, IL-3, IL-6, IL-8, IL-12, TNF and GM-CSF in T cells, monocytes, and macrophages, and by inhibiting the expression of cell surface molecules involved in antigen presentation and costimulation. Possessing both anti-inflammatory and immunostimulatory properties, it is a highly immunosuppressive cytokine and is frequently dysregulated in many human diseases including cancer, chronic inflammation and HIV. The genetic loss of either IL-10 or the IL-10 receptor results in severe inflammatory bowel disease (IBD).

Properties: IL-10 family members are grouped based on their structural similarity, common receptor usage, and downstream signaling. IL-10 and its family members are comprised of six alpha-helices (A-F) and connecting loops, with four helixes compacted into the classic left-handed four-helix bundle characteristic of all helical cytokines. Interleukin-10 is predominantly a noncovalent homodimer with structural similarities to interferon gamma but downstream functions are not dependent on the IL-10 dimer. Both forms of IL-10 are capable of binding to the IL-10 heterodimeric receptor complex comprised of IL-10RA and IL-10RB.

Gene Ontology: T-helper 1 cell differentiation (GO:0045063); extracellular region (GO:0005576); regulation of B cell activation (GO:0050864); interleukin-10 receptor binding (GO:0005141); positive regulation of JAK-STAT cascade (GO:0046427)

Components:
IL10 (Interleukin-10, UniProt P22301), 2 copies

Disease: HIV-1 infection [EFO:0000180], human immunodeficiency virus (HIV) is the etiologic agent of acquired immunodeficiency syndrome (AIDS), characterized by its cytopathic effect and affinity for CD4+ lymphocytes. A C-to-A polymorphism at position -592 of the IL10 promoter is associated with an increased susceptibility to HIV-1 infection and more rapid progression to AIDS.; Implicated in Rheumatoid arthritis [EFO:0000685], a rheumatologic disorder described as an autoimmune disease characterized by pain, stiffness, chronic inflammation, swelling, and possible destruction of joints. The -2849G genotype within the IL10 promoter is associated with a significantly higher rate of joint destruction.; Acute graft-versus-host disease (GVHD) [EFO:0004599]. Activated donor T cells damage host epithelial cells following an inflammatory cascade, post- allogeneic hematopoietic stem cell transplantation as a result of the reaction of donor immune cells to host tissues. The -592AA genotype of the IL-10 promoter, as compared with the CC genotype, is associated with a decreased risk of acute GVHD and death in remission.
PDB structures: 1ILK, 1INR, 2ILK, 2H24
Evidence: physical interaction evidence used in manual assertion (ECO:0000353); intact:EBI-11427809
References: PMID 30995504, PMID 21166540, PMID 35443184, PMID 33737461, PMID 8590020, PMID 12513909, PMID 16982608, PMID 10443688